DYNC1I1: innate immunity interactions
Curated in InnateDB. Organism: Homo sapiens.

Complex of 5 interactors (physical association). coimmunoprecipitation, epithelial cell, cervical cancer cell line, PMID 17139249
DYNC1I1 interacts with EGR1 (physical association; DYNC1I1 dna). chromatin immunoprecipitation assay, prostate cancer cell line, PMID 19032775